Possible Homo sapiens genes, matched automatically to the figure's text: FABP3, FABP7, FABP5, IL6, IL1B, FABP4

Caption: A schematic diagram of the pathway of Faty acid-binding proteins (FABPs) involved in the ischemic injury of neurovascular units. FABP3 and FABP5 are overexpressed in ischemic neurons, mediate oxidative stress, and directly participate in ischemic neuronal death. FABP4 expressed in microglia stimulates the expression and release of pro-inflammatory cytokines (IL-1β, IL-6, TNF-α), and matrix metalloproteinase MMP-9 activates extrinsic apoptotic signals in ischemic neurons and disrupts the blood–brain barrier (BBB). FABP7 enhances the pro-inflammatory expression of astrocytes and stimulates ischemic neuronal apoptosis through inflammation. The figure was created with BioRender.com.
Paper: Fatty Acid-Binding Proteins: Their Roles in Ischemic Stroke and Potential as Drug Targets. Qingyun Guo, et al. Int J Mol Sci. 2022 Sep;23(17):9648. PMC9455833, F2
Pathway figure: Fatty Acid-Binding Proteins: Their Roles in Ischemic Stroke and Potential as Drug Targets
